MNXR130058: aldose reductase

Reaction: compound 0063751 + NADP(+) = H(+) + p-chlorophenylglyoxal + NADPH
Mass and charge balanced.
Compounds:
- compound 0063751 (MNXM166336; envipathM:650babc9-9d68-4b73-9332-11972ca26f7b/compound/5cda760d-434e-41c4-83ae-a7598f7eeefa), C8H7ClO2, charge 0, SMILES O=C(CO)C1=CC=C(Cl)C=C1
- NADP(+) (MNXM5; chebi:58349), C21H25N7O17P3, charge -3, SMILES NC(=O)C1=CC=C[N+]([C@@H]2O[C@H](COP(=O)([O-])OP(=O)([O-])OC[C@H]3O[C@@H](N4C=NC5=C4N=CN=C5N)[C@H](OP(=O)([O-])[O-])[C@@H]3O)[C@@H](O)[C@H]2O)=C1
- H(+) (MNXM1; mnx:PROTON), H, charge 1, SMILES [H+]
- p-chlorophenylglyoxal (MNXM66204; metacycM:CPD0-2028), C8H5ClO2, charge 0, SMILES O=CC(=O)C1=CC=C(Cl)C=C1
- NADPH (MNXM738702; chebi:57783), C21H26N7O17P3, charge -4, SMILES NC(=O)C1=CN([C@@H]2O[C@H](COP(=O)([O-])OP(=O)([O-])OC[C@H]3O[C@@H](N4C=NC5=C4N=CN=C5N)[C@H](OP(=O)([O-])[O-])[C@@H]3O)[C@@H](O)[C@H]2O)C=CC1
EC numbers: 1.1.1.21 (aldose reductase)

The same reaction in each source database:
- SABIO-RK 10805: H+ + NADPH + 4-Chlorophenylglyoxal = NADP+ + 4-Chlorobenzoyl methanol
